dTDP-4-oxo-2,6-dideoxy-D-allose (cpd08725) in ModelSEED biochemistry

formula C16H22N2O14P2, charge -2, mass 528.0; SMILES Cc1cn([C@H]2C[C@H](O)[C@@H](COP(=O)([O-])OP(=O)([O-])O[C@@H]3C[C@H](O)C(=O)[C@@H](C)O3)O2)c(=O)[nH]c1=O; InChIKey AONILRCSLAIOQE-KISRQWFGSA-L

KEGG C11928

Formed in:
- NADPH + H+ + dTDP 1-ester with (6R)-5,6-dihydro-4-hydroxy-6-methyl-5-oxo-2H-pyran <=> NADP + dTDP-4-oxo-2,6-dideoxy-D-allose (rxn04291)
Consumed in:
- dTDP-4-oxo-2,6-dideoxy-D-allose <=> dTDP-4-oxo-2,6-dideoxy-L-mannose (rxn04295)